An enzyme

Reaction
* NDP-glucose + [(1->4)-alpha-D-glucosyl]n = NDP + [(1->4)-alpha-D-glucosyl]n+1

Reactions in KEGG
* UDP-glucose + Amylose <=> UDP + Amylose (R00292)
* ADP-glucose + Amylose <=> ADP + Amylose (R02421)
* NDP-glucose + Amylose <=> NDP + Amylose (R07261)

Substrates
* NDP-glucose; [(1->4)-alpha-D-glucosyl]n

Products
* NDP; [(1->4)-alpha-D-glucosyl]n+1

Pathways
* Starch and sucrose metabolism (map00500)
* Metabolic pathways (map01100)
* Biosynthesis of secondary metabolites (map01110)

This enzyme is NDP-glucose---starch glucosyltransferase.
EC 2.4.1.242
Class: Transferases > Glycosyltransferases > Hexosyltransferases
Systematic name: NDP-glucose:(1->4)-alpha-D-glucan 4-alpha-D-glucosyltransferase
Also called: granule-bound starch synthase; starch synthase II (ambiguous); waxy protein; starch granule-bound nucleoside diphosphate glucose-starch glucosyltransferase; granule-bound starch synthase I; GBSSI; granule-bound starch synthase II; GBSSII; GBSS; NDPglucose-starch glucosyltransferase

Comment
* Unlike EC 2.4.1.11, glycogen(starch) synthase and EC 2.4.1.21, starch synthase, which use UDP-glucose and ADP-glucose, respectively, this enzyme can use either UDP- or ADP-glucose. Mutants that lack the Wx (waxy) allele cannot produce this enzyme, which plays an important role in the normal synthesis of amylose. In such mutants, only amylopectin is produced in the endosperm [3] or pollen [5].

Orthologs
* glycogen synthase (glgA, K20812)
* granule-bound starch synthase (WAXY, K13679): Arabidopsis GBSS1

History
* EC 2.4.1.242 created 2005

References
* Tsai CY. The function of the waxy locus in starch synthesis in maize endosperm. Biochem Genet 11:83-96 (1974) PMID:4824506
* Nakamura T et al. Characterization of a granule-bound starch synthase isoform found in the pericarp of wheat. Plant Physiol 118:451-9 (1998) PMID:9765530
* Fujita N and Taira T. A 56-kDa protein is a novel granule-bound starch synthase existing in the pericarps, aleurone layers, and embryos of immature seed in diploid wheat (Triticum monococcum L.). Planta 207:125-32 (1998) PMID:9951718
* Murai J et al. Isolation and characterization of the three Waxy genes encoding the granule-bound starch synthase in hexaploid wheat. Gene 234:71-9 (1999) PMID:10393240
* Nelson OE. The WAXY Locus in Maize. II. the Location of the Controlling Element Alleles. Genetics 60:507-524 (1968) PMID:17248421
